Regulon: MntR regulon
Species: Listeria innocua Clip11262
Database: RegPrecise 3
Biological process: Manganese homeostasis
Effector: Manganese ion, (Mn2+)
Regulator family: DtxR
Regulator locus tag: lin1991
Regulog: MntR - Listeriaceae
Regulator type: Transcription factor
Regulation mode: repressor
Size: 4 genes in 2 operons
Method: comparative genomics reconstruction; positions are relative to the first gene's start codon

Regulated operons:
Operon mntB-mntC-mntA
  Site: AAAGTTGCATTAAGGAAACATT at -68 (score 6.3)
  mntB (lin1963): Manganese ABC transporter, inner membrane permease protein
  mntC (lin1962): Manganese ABC transporter, inner membrane permease protein
  mntA (lin1961): Manganese ABC transporter, inner membrane permease protein
Operon mntH
  Site: AATGTTTCCCGTAGTAAACTTT at -51 (score 6.4)
  mntH (lin1463): Manganese transport protein MntH
